Regulator: FRZB
Type: protein
Organism: Homo sapiens
Identifier: Q92765
Protein name: Secreted frizzled-related protein 3

Targets:
FRZB down-regulates WNT1 by binding. PMID 9326585
FRZB down-regulates WNT8A by binding. PMID 9326585